CTNND2
Type: protein
Organism: Homo sapiens
Identifier: Q9UQB3
Protein name: Catenin delta-2

Curated causal relations that act on it:
CDK5 (Cyclin-dependent kinase 5) up-regulates the activity of CTNND2 by phosphorylation.
  Evidence (PMID 20573893; Homo sapiens): Cdk5 mediated delta-catenin phosphorylation regulates delta-catenin subcellular localization into two distinct pools : a cytoplasmic or intraneurite state as well as a pool that is localized to the membrane. Cdk5 phosphorylates delta-catenin on serines 300 and 357.

SRC (Proto-oncogene tyrosine-protein kinase Src) up-regulates the activity of CTNND2 by phosphorylation at Tyr1157 (SRKDYETyQPFQNST), Tyr1154 (QEPSRKDyETYQPFQ).
  Evidence (PMID 24412473; Homo sapiens): Furthermore, according to our data from immunoprecipitation to py20 antibody, c-Src can phosphorylate delta-catenin on Y1073, Y1176, Y1179 and Y1112, with the predominant sites being Y1073, Y1112 and Y1176. Interestingly, we found that c-Src can increase the stability of delta-catenin in MEF cells.

E2F1 (Transcription factor E2F1) increases the expression of CTNND2 by transcriptional regulation (indirect).
  Evidence (PMID 21106062; Mus musculus, prostate cancer cell line): Coordinated regulation of δ-catenin expression by both the activating transcription factor E2F1 and repressive transcription factor Hes1 in prostate cancer progression.

PAX6 (Paired box protein Pax-6) increases the expression of CTNND2 by transcriptional regulation (indirect).
  Evidence (PMID 16973151; Mus musculus; Indirect:regulation of expression): In Pax6 mutant embryos, delta-catenin expression was severely reduced in the optic vesicle neural ectoderm, in the ventricular zone of the neocortex and in the external granule layer of the cerebellum. We identified a Pax6 binding site in delta-catenin promoter that is conserved between mice and humans and which is effectively bound by Pax6 in vitro. Our results suggest that Pax6 regulates delta-catenin expression during CNS development in mice.

GSK3B (Glycogen synthase kinase-3 beta) down-regulates the quantity of CTNND2 by phosphorylation.
  Evidence (PMID 20623542; Homo sapiens): Therefore, our data which supports that partial inhibition of GSK-3beta increases delta-catenin expression, raises an interesting possibility that delta-catenin may be an important downstream target of GSK-3beta signaling that participates in modulating neuronal morphology. We demonstrate that GSK-3beta forms a stable complex with delta-catenin and phosphorylates delta-catenin in neurons, an event that mediates ubiquitination and subsequent proteasome degradation of delta-catenin.

HES1 (Transcription factor HES-1) represses the expression of CTNND2 by transcriptional regulation (indirect).
  Evidence (PMID 21106062; Mus musculus, prostate cancer cell line): Coordinated regulation of δ-catenin expression by both the activating transcription factor E2F1 and repressive transcription factor Hes1 in prostate cancer progression.